Scheme conclude the protective effects of LPC14:0 on LPS-induced ALI via activation of the Nrf2/HO-1 axis
Lysophosphatidylcholine 14:0 Alleviates Lipopolysaccharide-Induced Acute Lung Injury via Protecting Alveolar Epithelial Barrier by Activation of Nrf2/HO-1 Pathway. Xiling Liu, et al. J Inflamm Res. 2024;17(NA). PMC11630720, F7

Scheme conclude the protective effects of LPC14:0 on LPS-induced ALI via activation of the Nrf2/HO-1 axis. LPC14:0 ameliorates LPS-induced acute lung injury via protection alveolar epithelial barrier by activating the Nrf2/HO-1 pathway. This picture was generated by Figdraw

Text mining of the figure suggests these Homo sapiens genes: IRF6, GABPA, NFE2L2, TJP1, HMOX1, HDAC1, PLEC
